Reaction: NADH (MNXM10) + H(+) (MNXM1) + 7alpha-hydroxycholest-4-en-3-one (MNXM730346) = 7alpha-hydroxycholesterol (MNXM39189) + NAD(+) (MNXM8)
Mass and charge balanced.
Compounds:
- NADH (MNXM10; chebi:57945), C21H27N7O14P2, charge -2, SMILES NC(=O)C1=CN([C@@H]2O[C@H](COP(=O)([O-])OP(=O)([O-])OC[C@H]3O[C@@H](N4C=NC5=C4N=CN=C5N)[C@H](O)[C@@H]3O)[C@@H](O)[C@H]2O)C=CC1
- H(+) (MNXM1; mnx:PROTON), H, charge 1, SMILES [H+]
- 7alpha-hydroxycholest-4-en-3-one (MNXM730346; chebi:17899), C27H44O2, charge 0, SMILES CC(C)CCC[C@@H](C)[C@H]1CC[C@H]2[C@@H]3[C@H](O)CC4=CC(=O)CC[C@]4(C)[C@H]3CC[C@]12C
- 7alpha-hydroxycholesterol (MNXM39189; chebi:17500), C27H46O2, charge 0, SMILES CC(C)CCC[C@@H](C)[C@H]1CC[C@H]2[C@@H]3[C@H](O)C=C4C[C@@H](O)CC[C@]4(C)[C@H]3CC[C@]12C
- NAD(+) (MNXM8; chebi:57540), C21H26N7O14P2, charge -1, SMILES NC(=O)C1=CC=C[N+]([C@@H]2O[C@H](COP(=O)([O-])OP(=O)([O-])OC[C@H]3O[C@@H](N4C=NC5=C4N=CN=C5N)[C@H](O)[C@@H]3O)[C@@H](O)[C@H]2O)=C1

The same reaction in each source database:
- BiGG: H+ + Nicotinamide adenine dinucleotide - reduced + 7alpha-Hydroxycholest-4-en-3-one = Nicotinamide adenine dinucleotide + 7 alpha-Hydroxycholesterol
- KEGG: 7alpha-Hydroxycholesterol + NAD+ <=> 7alpha-Hydroxycholest-4-en-3-one + NADH + H+
- MetaCyc: 7alpha-hydroxycholesterol + NAD+ => 7alpha-hydroxycholest-4-en-3-one + NADH + H+
- Rhea: 7alpha-hydroxycholesterol + NAD(+) = 7alpha-hydroxycholest-4-en-3-one + NADH + H(+)
- SABIO-RK: NAD+ + 7alpha-Hydroxycholesterol = NADH + H+ + 7alpha-Hydroxycholest-4-en-3-one
- ModelSEED: NAD + 7alpha-Hydroxycholesterol = NADH + H+ + 7alpha-Hydroxycholest-4-en-3-one
- VMH: Nicotinamide adenine dinucleotide + 20-hydroxycholesterol => h + Nicotinamide adenine dinucleotide - reduced + 7alpha-hydroxycholest-4-en-3-one

Names: Hydroxy-delta-5-steroid dehydrogenase, 3 beta- and steroid delta-isomerase 7; RE1796; 7alpha-hydroxycholesterol:NAD+ 3-oxidoreductase; 7alpha-Hydroxycholesterol:NAD+ 3-oxidoreductase; 3beta-hydroxy-delta5-C27-steroid oxidoreductase; R04263; cholest-5-ene-3beta,7alpha-diol 3beta-dehydrogenase; cholest-5-ene-3beta,7alpha-diol:NAD+ 3-oxidoreductase; 1.1.1.181-RXN.r; 3beta-hydroxy-Delta(5)-steroid dehydrogenase; steroid Delta-isomerase
EC numbers: 1.1.1.145 (3beta-hydroxy-Delta(5)-steroid dehydrogenase); 1.1.1.181 (cholest-5-ene-3beta,7alpha-diol 3beta-dehydrogenase); 5.3.3.1 (steroid Delta-isomerase)
Source identifiers: BiGG HSD3B7, BiGG RE1796C, KEGG R04263, MetaCyc 1.1.1.181-RXN, Rhea 11896, SABIO-RK 9288, ModelSEED rxn02972, ModelSEED rxn16862, VMH RE1796C, VMH RE1796R
MetaNetX MNXR100731
